Increased, essential element imbalance leads to Increase, Reactive oxygen species
Key event relationship 3115, AOP-Wiki
Upstream event: Increased, essential element imbalance
Downstream event: Increase, Reactive oxygen species

Taxa (evidence): Murinae gen. sp. (high)
Life stages: Adult, reproductively mature (high), Adult (high)
Sex: Male (high)

Part of:
- Essential element imbalance leads to reproductive failure via oxidative stress (AOP 521)

Description:
Essential elements including copper, zinc, and iron are required for normal cellular processes and therefore are subject to mechanisms which regulate their function. In contrast, nonessential elements e.g., mercury, cadmium, and lead don’t have known nutritive value and accordingly, no dedicated mechanisms have evolved for their uptake in most animal species (Bridges and Zalups 2005). In spite of this, these toxic metals still enter various cells (Clarkson 1993, Ballatori 2002, Zalups 2000, Zalups and Ahmad 2003).
The concept of mimicry, in both molecular and ionic forms, has been hypothesized as mechanisms by which these metal species can enter target cells. Molecular mimicry refers to the bonding of metal ions to nucleophilic groups on certain biomolecules results in the formation of organo-metal complexes that can behave or serve as a structural and/or functional homolog of other endogenous biomolecules or the molecule to which the metal ion has bonded (Clarkson 1993, Ballatori 2002, Zalups 2000). Alternatively, ionic mimicry refers to the ability of an unbound, native, cationic species of a metal to mimic an essential element or cationic form of that element (Clarkson 1993, Wetterhahn-Jennette 1981, Zalups and Ahmad 2003). Either type of mimic may also be classified as structural or functional mimics. A structural mimic refers to an elemental or molecular species that is similar in size and shape to another element or molecule. A functional mimic is one that can elicit the same effect, i.e., physiological response, as the native element or molecule (Bridges and Zalups 2005).
Essential element imbalance, resulting from molecular and ionic mimicry, causing either deficiency or overload, can inhibit the antioxidant ability of the elements that are mimicked i.e., Selenium, Zinc, Copper, Magnesium, and Manganese, among others.

Evidence collection:
This KER was identified as part of an Environmental Protection Agency effort to increase the impact of AOPs published in the peer-reviewed literature, but heretofore unrepresented in the AOP-Wiki, by facilitating their entry and update. The originating work for this AOP was da Silva, J., Goncalves, R. V., de Melo, F. C. S. A., Sarandy, M. M., & da Matta, S. L. P. (2021). Cadmium exposure and testis susceptibility: A systematic review in murine models. Biological Trace Element Research, 199(7), 2663-2676. This publication, and the work cited within, were used create and support this AOP and its respective KE and KER pages.
Evidence for the originating publication was assembled using Medline/PubMed and Scopus in September 2018. For all databases, the search filters were based on three complementary levels: (i) animals, (ii) testis, and (iii) cadmium and studies that didn't evaluate the Cd exposure in the testicular histomorphology of murine models were excluded.

Biological plausibility:
The primary antioxidant defense systems are enzymatic reaction systems in the body, including superoxide dismutase (SOD), catalase (CAT), peroxidase (POD), etc. (Erdogan et al., 2005, Valdivia et al., 2007). Low molecular weight, non-enzymatic antioxidants also play an important role in the antioxidant protective system by assisting enzyme activity. These include glutathione, pantothenic acid, vitamins and minerals, such as zinc, selenium, and copper (Agarwal et al., 2004, Wolksi 2011). Cadmium exposure has been related to an increase of ROS and to induction of oxidative stress through indirect mechanisms: the first consists in Cd binding to sulfhydryl groups of ROS scavengers, which determines an alteration of their regulatory activity (Stohs and Bagchi 1995, Valko et al., 2005), and the second is driven by interference between Cd and selenium, with major affected targets being the glutathione (GSH) system and, particularly, the GSH peroxidase (GSH-Px) (Ren et al., 2012, Sugawara et al., 1986, Omaye and Tappel 1975, Sugawara and Sugawara 1984, Li et al., 2010, Abarikwu et al., 2013, Yiin et al., 1999). Both processes result in the production of ROS, such as superoxide ion, hydrogen peroxide and hydroxyl radicals (Stohs and Bagchi 1995, Valko et al., 2005). Selenium is a structural component of selenoproteins, comprising antioxidant enzymes, such as GSH-Px (Dodig and Cepelak, Flohe et al., 1973) and which catalyzes the reduction of hydrogen peroxide and organic peroxides, including phospholipids peroxides. Cadmium can also replace calcium in calcium-binding proteins, causing disruption or cessation of activity, which can lead to oxidative stress (El-Demerdash et al., 2004).
Cd interaction with ROS scavengers is mainly mediated by the displacement of Zn and Cu from antioxidant enzymes. This is a molecular mimicry which also precipitates conformational changes and impairment in the activity of the enzymes. Additionally, the increased Cu concentration in the cell also induces ROS production (Pillai and Gupta 2005, Yang et al., 2000, Hanna and Mason 1992). Another mechanism of Cd-induced oxidative stress is related to Cd interference with Se, and consequent interference with reduced GSH, oxidized GSH, GSH-Px, GSH reductase and catalase activities. Another route Cd may induce oxidative damage is by enhancing peroxidation of membrane lipids and altering the antioxidant system of the cells (Sarkar et al. 1995)
Cd and Zinc share similar chemical properties and bind to biological macromolecules containing sulphydryl, hydroxyl and nitroxyl groups. Although Cd ion is larger than Zn ion, Cd has a higher affinity for sulphydryl-containing proteins and nucleic acids, and substitutes for Zn through molecular mimicry, in the presence of excess Cd (Jacobson and Turner 1980). Based on their similarities Cd can potentially interfere with several Zn-mediated biological processes. Zinc is an antioxidant essential trace mineral that acts by neutralizing free radical generation (Powell 2000). Zn protection against the cytotoxicity of Cd may be related to the maintenance of normal redox balance inside the cell (Souza et al. 2004). Bray and Bettger 1990 suggested Zn could exert a direct antioxidant action by occupying the iron or copper binding sites of lipids, proteins, and DNA. Further, zinc-deficient male rats, as a result of Cd exposure, had higher levels of LPO, protein oxidation, and decreased SOD activity, which lead to reduced testicular growth and oxidative stress (Oteiza et al., 1999).
Thévenod 2009 indicated that the effect of Cd on the cellular antioxidant enzymatic system is mediated by inhibition of the mitochondrial electron transport chain. Furthermore, displacement of redox active metals has also been proposed to explain oxidative stress and the antioxidant reaction in response to Cd toxicity (Cupertino et al., 2017).

Empirical evidence:
PUBLICATION | SPECIES | DESCRIPTION
Amara et al., 2008 | Rat | Rats exposed to Cd displayed significant increases in MDA and metallothionein concentrations in the testes. Cadmium exposure significantly decreased the GPx, mitochondrial Mn-SOD, cytosolic CuZn-SOD, and CAT activities in the testes.
Amara et al. 2006 | Rat | Cd induced a reduction in liver and kidney GPx, CuZn-SOD, Mn-SOD and CAT activities. Moreover, Cd exposure increased hepatic and renal MDA concentration. The same treatment increased the 8-oxodGuo level in liver and kidney. Our investigations reported that cadmium toxicity implicated probably reactive oxygen spices leading to oxidative stress in rat tissues confirmed by the decrease of antioxidant enzymes activity and the LPO.
He et al., 2008 | Mouse | To analyze the role of Nrf2 in the toxic response to Cd, mouse embryonic fibroblast cells (MEF) derived from Nrf2 wild-type (Nrf2+/+) and knockout (Nrf2-/-) mice were treated with Cd, and the production of superoxide anion radical was measured. Cd induced oxidative stress in both wild-type and Nrf2-null cells dose dependently.
Liu et al., 2008 | Rat | Cd treatment doubled the basal ESR signal for POBN adducts. Acute Cd exposure induces in vivo hepatic free radical generation as evidenced by POBN-trapped radical metabolites formed in the liver and excreted into the bile.
Yiin et al., 1999 | Rat | There was a significant increase in lipid peroxidation products in testes following treatment with all doses of metal used beside the 25 μg/kg Cd.
Oteiza et al., 1999 | Rat | Rats (31-day-old) were injected s.c. with a single dose of either saline or CdCl2. By 48 h post-injection there was a marked increase in TBARS concentration, and a marked decrease in glutamine synthetase activity. Testes TBARS concentrations were significantly higher in the zinc-deficient rats than in controls.
Arabi and Mohammadpour 2006 | Cow | The results from this analysis show that Cd at the various concentrations (50–750 μmol/L) elevated the MDA level/LPO rate in bull sperm suspensions in a concentration-dependent manner. There was a positive correlation between the concentration of Cd and the LPO rate.
Hart et al., 1999 | Rat | After 8 h of Cd treatment, steady-state levels of MT-1 mRNA, GST-α mRNA, and γ-GCS mRNA increased approximately 23-, 5-, and 3-fold, respectively, compared to their mRNA levels in cells that were not exposed to Cd. However, the expression of γ-GCS expression returned to control levels after 24 h of treatment whereas MT-1 and GST-α expression did not. The GST-α mRNA level in Cd-exposed cells was elevated to approximately the same extent above control at both time points. In contrast, the magnitude of MT-1 induction in Cd-exposed cells was 90% lower at 24 h than at 8 h.
Manca et al., 1994 | Rat | Cadmium induced a dose-related increase in lung LPO as measured by total lung TBARS.

Uncertainties and inconsistencies:
Liu et al., 2009 showed that, contrary to direct ESR evidence for ROS generation following acute Cd overload, ESR evidence for free radical generation following long-term, low-dose Cd exposure is often obscure. They showed that mice given a diet containing 100 ppm CdCl2 for 6 months, followed by injection of POBN did not enhance the POBN-trapped radicals in the liver and kidneys, nor did it increase the hepatic and renal lipid peroxidation levels.
Other examples of a lack of ROS production following chronic Cd exposures are characterized as follows.
- A prolonged Cd exposure (100 ppm, 23 weeks) through the drinking water didn’t produce overt changes in cellular redox status and lipid peroxidation levels (Thijssen et al., 2007).
- Dietary Cd exposure (up to 80 ppm) for one year even decreases lipid peroxidation levels in the liver and kidney of the bank vole (Wlostowski et al., 2000).
- A single oral dose of Cd (20 mg/kg) initially increased hepatic lipid peroxidation levels and iron concentrations 5 hr after Cd administration in mice, but repeated oral doses (10 mg/kg, daily for 14 days) produced no change or a slightly decrease in hepatic lipid peroxidation levels (Djukic-Dosic et al., 2008).
- ROS tolerance is also seen with a long-term (one year) injection of Cd at low levels (0.3 mg/kg, 3 days/week), without increases in tissue lipid peroxidation levels (Kamiyama et al., 1995).
- In rats given chronic Cd injections (0.6 mg/kg for 12 weeks), kidney injury is evident with dramatic increase in expression of kidney injury molecule-1 and MT (Prozialeck et al., 2007), but the changes in the expressions of ROS-related genes and oxidative DNA damage genes are not appreciable.

Quantitative understanding:
PUBLICATION | TESTED CONCENTRATIONS | EFFECT CONCENTRATION
Amara et al., 2008 | In vivo - Drinking water - 40 mg/L | 40 mg/L
Amara et al. 2006 | In vivo - Drinking water - 40 mg/L | 40 mg/L
He et al., 2008 | In vitro - 2, 5, 10, 50, 100 μM | Induction of ROS required 50 μM Cd in the wild type. Markedly elevated ROS production was observed in Nrf2-null cells treated with as low as 2 μM d, indicating that loss of Nrf2 function increased oxidative stress in cells both under basal conditions and in the presence of Cd.
Liu et al., 2008 | In vivo - IP injection - 40 μM/kg | 40 μM/kg
Yiin et al., 1999 | In vivo - IP injection - 25, 125, 500, and 1250 ug/kg | There was a significant increase in lipid peroxidation products in testes following treatment with all doses of metal used beside the 25 μg/kg Cd.
Oteiza et al., 1999 | In vivo - SC injection - 2 mg/kg body weight | 2 mg/kg body weight
Arabi and Mohammadpour 2006 | In vitro - 50, 250, 500, and 750 μM/L | Significant increase in MDA level at 250 μM/L
Hart et al., 1999 | In vitro - 20 μM | 20 μM
Manca et al., 1994 | In vivo - IP injection - 50, 250, and 1000 ug/kg bodyweight | Cadmium induced a dose-related increase in lung LPO as measured by total lung TBARS but significant differences were only seen following the administration of 250 and 1000 ug/kg bodyweight.

Time scale:
See UNCERTAINTIES AND INCONSISTENCIES section for information about some chronic exposure outcomes.
PUBLICATION | STUDY DURATION | EFFECT DURATION
Amara et al., 2008 | 30 days | Measurements at a single time, 30 days.
Amara et al. 2006 | 4 weeks | Measurements at a single time, 4 weeks
He et al., 2008 | 6 hours | Measurements at a single time, 6 hours
Liu et al., 2008 | 40-60 minutes | Measurements at a single time, 40-60 minutes (See UNCERTAINTIES AND INCONSISTENCIES section for information about some chronic exposure outcomes)
Yiin et al., 1999 | 6-72 hours | A significant rise was noted at 72 h with the 25 μg dose. The 500 μg/kg Cd dose markedly altered testes lipid peroxidation at 24 and 72 h
Oteiza et al., 1999 | 6-48 hours | 48 hours was the shortest time period eliciting marked increase in TBARS and decrease in glutaimen synthetase activity. Zinc deficient rats showed significant differences in TBARS and glutamine synthetase activity after 24 hours.
Arabi and Mohammadpour 2006 | 60 minutes | Measurements at a single time, 60 minutes after injection
Hart et al., 1999 | 2-24 hours | After 8 h of Cd treatment, steady-state levels of MT-1 mRNA, GST-α mRNA, and γ-GCS mRNA increased approximately 23-, 5-, and 3-fold, respectively, compared to their mRNA levels in cells that were not exposed to Cd. However, the expression of γ-GCS expression returned to control levels after 24 h of treatment whereas MT-1 and GST-α expression did not.
Manca et al., 1994 | 24 hours | Measurements at a single time, 24 hours

References:
Abarikwu, S. O., Iserhienrhien, B. O., & Badejo, T. A. (2013). Rutin-and selenium-attenuated cadmium-induced testicular pathophysiology in rats. Human & experimental toxicology, 32(4), 395-406.
Agarwal, A., Nallella, K. P., Allamaneni, S. S., & Said, T. M. (2004). Role of antioxidants in treatment of male infertility: an overview of the literature. Reproductive biomedicine online, 8(6), 616-627.
Amara, S., Abdelmelek, H., Garrel, C., Guiraud, P., Douki, T., Ravanat, J. L., ... & Rhouma, K. B. (2006). Influence of static magnetic field on cadmium toxicity: study of oxidative stress and DNA damage in rat tissues. Journal of Trace Elements in Medicine and Biology, 20(4), 263-269.
Amara, S., Abdelmelek, H., Garrel, C., Guiraud, P., Douki, T., Ravanat, J. L., ... & Rhouma, K. B. (2008). Preventive effect of zinc against cadmium-induced oxidative stress in the rat testis. Journal of Reproduction and Development, 54(2), 129-134.
Arabi, M., & Mohammadpour, A. A. (2006). Adverse effects of cadmium on bull spermatozoa. Veterinary research communications, 30, 943-951.
Ballatori, N. (2002). Transport of toxic metals by molecular mimicry. Environmental health perspectives, 110(suppl 5), 689-694.
Bray, T. M., & Bettger, W. J. (1990). The physiological role of zinc as an antioxidant. Free Radical Biology and Medicine, 8(3), 281-291.
Bridges, C. C., and Zalups, R. K. (2005). Molecular and ionic mimicry and the transport of toxic metals. Toxicology and applied pharmacology, 204(3), 274-308
Burukoğlu, D., & Bayçu, C. (2008). Protective effects of zinc on testes of cadmium-treated rats. Bulletin of environmental contamination and toxicology, 81, 521-524.
Clarkson, T. W. (1993). Molecular and ionic mimicry of toxic metals. Annual review of pharmacology and toxicology, 33(1), 545-571.
Djukić-Ćosić, D., Jovanović, M. Ć., Bulat, Z. P., Ninković, M., Maličević, Ž., & Matović, V. (2008). Relation between lipid peroxidation and iron concentration in mouse liver after acute and subacute cadmium intoxication. Journal of Trace Elements in Medicine and Biology, 22(1), 66-72.
do Carmo Cupertino, M., Novaes, R. D., Santos, E. C., Bastos, D. S. S., Dos Santos, D. C. M., Fialho, M. D. C. Q., & da Matta, S. L. P. (2017). Cadmium-induced testicular damage is associated with mineral imbalance, increased antioxidant enzymes activity and protein oxidation in rats. Life sciences, 175, 23-30.
Dodig, S., & ČEPELAK, I. (2004). The facts and controverses about selenium. Acta pharmaceutica, 54(4), 261-276.
Erdogan, Z., Erdogan, S., Celik, S., & Unlu, A. (2005). Effects of ascorbic acid on cadmium-induced oxidative stress and performance of broilers. Biological trace element research, 104, 19-31.
El-Demerdash, F.M., Yousef, M.I., Kedwany, F.S. and Baghdadi, H.H., 2004. Cadmium-induced changes in lipid peroxidation, blood hematology, biochemical parameters and semen quality of male rats: protective role of vitamin E and β-carotene. Food and Chemical Toxicology, 42, 1563–1571
Flohe, L., Gunzler, W. A., & Schock, H. H. (1973). Glutathione peroxidase: a selenoenzyme. FEBS lett, 32(1), 132-134. Flohe et al., 1973
Foresta, C., Flohé, L., Garolla, A., Roveri, A., Ursini, F., & Maiorino, M. (2002). Male fertility is linked to the selenoprotein phospholipid hydroperoxide glutathione peroxidase. Biology of reproduction, 67(3), 967-971.
Hanna, P. M., & Mason, R. P. (1992). Direct evidence for inhibition of free radical formation from Cu (I) and hydrogen peroxide by glutathione and other potential ligands using the EPR spin-trapping technique. Archives of Biochemistry and Biophysics, 295(1), 205-213.
Hart, B. A., Lee, C. H., Shukla, G. S., Shukla, A., Osier, M., Eneman, J. D., & Chiu, J. F. (1999). Characterization of cadmium-induced apoptosis in rat lung epithelial cells: evidence for the participation of oxidant stress. Toxicology, 133(1), 43-58.
Hawkes, W. C., and Turek, P. J. (2001). Effects of dietary selenium on sperm motility in healthy men. Journal of andrology, 22(5), 764-772.
He, X., Chen, M. G., & Ma, Q. (2008). Activation of Nrf2 in defense against cadmium-induced oxidative stress. Chemical research in toxicology, 21(7), 1375-1383.
Jacobson, K. B., & Turner, J. E. (1980). The interaction of cadmium and certain other metal ions with proteins and nucleic acids. Toxicology, 16(1), 1-37.
Kamiyama, T., Miyakawa, H., Li, J. P., Akiba, T., Liu, J. H., Liu, J. H., ... & Sato, C. (1995). Effects of one-year cadmium exposure on livers and kidneys and their relation to glutathione levels. Research communications in molecular pathology and pharmacology, 88(2), 177-186.
Kaushal, N., & Bansal, M. P. (2009). Diminished reproductive potential of male mice in response to selenium‐induced oxidative stress: Involvement of HSP70, HSP70‐2, and MSJ‐1. Journal of biochemical and molecular toxicology, 23(2), 125-136.
Kjellstrom, T., and Nordberg, G. F. (1978). A kinetic model of cadmium metabolism in the human being. Environmental research, 16(1-3), 248-269.
Li, J. L., Gao, R., Li, S., Wang, J. T., Tang, Z. X., & Xu, S. W. (2010). Testicular toxicity induced by dietary cadmium in cocks and ameliorative effect by selenium. Biometals, 23, 695-705.
Liu, J., Qu, W., & Kadiiska, M. B. (2009). Role of oxidative stress in cadmium toxicity and carcinogenesis. Toxicology and applied pharmacology, 238(3), 209-214.
Liu, J., Qian, S. Y., Guo, Q., Jiang, J., Waalkes, M. P., Mason, R. P., & Kadiiska, M. B. (2008). Cadmium generates reactive oxygen-and carbon-centered radical species in rats: insights from in vivo spin-trapping studies. Free Radical Biology and Medicine, 45(4), 475-481.
Ma, D., Hou, Y., Du, L., Li, N., Xuan, R., Wang, F., ... & Wang, L. (2013). Oxidative damages and ultrastructural changes in the sperm of freshwater crab Sinopotamon henanense exposed to cadmium. Ecotoxicology and environmental safety, 98, 244-249.
Manca, D., Ricard, A. C., Van Tra, H., & Chevalier, G. (1994). Relation between lipid peroxidation and inflammation in the pulmonary toxicity of cadmium. Archives of toxicology, 68, 364-369.
Maitani, T., & Suzuki, K. T. (1986). Essential metal contents and metallothionein-like protein in testes of mice after cadmium administration. Toxicology, 40(1), 1-12.
Messaoudi, I., Banni, M., Saïd, L., Saïd, K., & Kerkeni, A. (2010). Involvement of selenoprotein P and GPx4 gene expression in cadmium-induced testicular pathophysiology in rat. Chemico-biological interactions, 188(1), 94-101.
Migliarini, B., Campisi, A. M., Maradonna, F., Truzzi, C., Annibaldi, A., Scarponi, G., & Carnevali, O. (2005). Effects of cadmium exposure on testis apoptosis in the marine teleost Gobius niger. General and Comparative Endocrinology, 142(1-2), 241-247.
Omaye, S. T., & Tappel, A. L. (1975). Effect of cadmium chloride on the rat testicular soluble selenoenzyme, glutathione peroxidase. Research Communications in Chemical Pathology and Pharmacology, 12(4), 695-711.
Oteiza, P. I., Adonaylo, V. N., & Keen, C. L. (1999). Cadmium-induced testes oxidative damage in rats can be influenced by dietary zinc intake. Toxicology, 137(1), 13-22.
Pillai, A., & Gupta, S. (2005). Antioxidant enzyme activity and lipid peroxidation in liver of female rats co-exposed to lead and cadmium: effects of vitamin E and Mn2+. Free radical research, 39(7), 707-712.
Powell, S. R. (2000). The antioxidant properties of zinc. The Journal of nutrition, 130(5), 1447S-1454S.
Prozialeck, W. C., Vaidya, V. S., Liu, J., Waalkes, M. P., Edwards, J. R., Lamar, P. C., ... & Bonventre, J. V. (2007). Kidney injury molecule-1 is an early biomarker of cadmium nephrotoxicity. Kidney international, 72(8), 985-993.
Ren, X. M., Wang, G. G., Xu, D. Q., Luo, K., Liu, Y. X., Zhong, Y. H., & Cai, Y. Q. (2012). The protection of selenium on cadmium-induced inhibition of spermatogenesis via activating testosterone synthesis in mice. Food and chemical toxicology, 50(10), 3521-3529.
Roychoudhury, S., Massanyi, P., Bulla, J., Choudhury, M. D., Lukac, N., Filipejova, T., ... & Almasiova, V. (2010). Cadmium toxicity at low concentration on rabbit spermatozoa motility, morphology and membrane integrity in vitro. Journal of Environmental Science and Health Part A, 45(11), 1374-1383.
Selvaraju, S., Nandi, S., Gupta, P. S. P., & Ravindra, J. P. (2011). Effects of heavy metals and pesticides on buffalo (Bubalus bubalis) spermatozoa functions in vitro. Reproduction in domestic animals, 46(5), 807-813.
Shalini, S., & Bansal, M. P. (2008). Dietary selenium deficiency as well as excess supplementation induces multiple defects in mouse epididymal spermatozoa: understanding the role of selenium in male fertility. International journal of andrology, 31(4), 438-449.
Singhal, R. L., & Merali, Z. (1979). Biochemical toxicity of cadmium. Cadmium toxicity, 61-112.
Souza, V., Escobar, M. D. C., Bucio, L., Hernandez, E., & Gutierrez-Ruiz, M. C. (2004). Zinc pretreatment prevents hepatic stellate cells from cadmium-produced oxidative damage. Cell biology and toxicology, 20, 241-251.
Stohs, S. J., & Bagchi, D. (1995). Oxidative mechanisms in the toxicity of metal ions. Free radical biology and medicine, 18(2), 321-336.
Sugawara, N., & Sugawara, C. (1984). Selenium protection against testicular lipid peroxidation from cadmium. Journal of Applied Biochemistry, 6(4), 199-204.
Sugawara, N., Koike, K., Taguchi, K., Tsukakubo, T., Nihei, T., Yoshida, Y., ... & Miyake, H. (1986). Time dependent effects of selenium on cadmium-induced acute mouse testicular damage. The Journal of Toxicological Sciences, 11(4), 303-312.
Sugawara, N., Hirohata, Y., & Sugawara, C. (1989). Testicular dysfunction induced by cadmium and its improvement caused by selenium in the mouse. Journal of Environmental Pathology, Toxicology and Oncology: Official Organ of the International Society for Environmental Toxicology and Cancer, 9(1), 53-64.
Thévenod, F. (2009). Cadmium and cellular signaling cascades: to be or not to be?. Toxicology and applied pharmacology, 238(3), 221-239.
Thijssen, S., Cuypers, A., Maringwa, J., Smeets, K., Horemans, N., Lambrichts, I., & Van Kerkhove, E. (2007). Low cadmium exposure triggers a biphasic oxidative stress response in mice kidneys. Toxicology, 236(1-2), 29-41.
Valdivia, P. A., Zenteno-Savín, T., Gardner, S. C., & Aguirre, A. A. (2007). Basic oxidative stress metabolites in eastern Pacific green turtles (Chelonia mydas agassizii). Comparative Biochemistry and Physiology Part C: Toxicology & Pharmacology, 146(1-2), 111-117.
Valko, M. M. H. C. M., Morris, H., & Cronin, M. T. D. (2005). Metals, toxicity and oxidative stress. Current medicinal chemistry, 12(10), 1161-1208.
Valko, M., Rhodes, C. J. B., Moncol, J., Izakovic, M. M., & Mazur, M. (2006). Free radicals, metals and antioxidants in oxidative stress-induced cancer. Chemico-biological interactions, 160(1), 1-40.
Wang, L., Xu, T., Lei, W. W., Liu, D. M., Li, Y. J., Xuan, R. J., & Ma, J. J. (2011). Cadmium-induced oxidative stress and apoptotic changes in the testis of freshwater crab, Sinopotamon henanense. PLoS One, 6(11), e27853.
Wetterhahn-Jennette, K. (1981). The role of metals in carcinogenesis: biochemistry and metabolism. Environ Health Perspect, 40(233), 52.
Wlostowski, T., Krasowska, A., & Godlewska-Zylkiewicz, B. (2000). Dietary cadmium decreases lipid peroxidation in the liver and kidneys of the bank vole (Clethrionomys glareolus). Journal of trace elements in medicine and biology, 14(2), 76-80.
Wolksi JK (2011). Role of trace elements and vitamins in male infertility] Przegl Urol.;(Suppl 4):1–4.
Yang, M. S., Lai, K. P., Cheng, K. Y., & Wong, C. K. C. (2000). Changes in endogenous Zn and Cu distribution in different cytosolic protein fractions in mouse liver after administration of a single sublethal dose of CdCl2. Toxicology, 154(1-3), 103-111.
Yiin, S. J., Chern, C. L., Sheu, J. Y., & Lin, T. H. (1999). Cadmium induced lipid peroxidation in rat testes and protection by selenium. Biometals, 12, 353-359.
Zalups, R. K. (2000). Molecular interactions with mercury in the kidney. Pharmacological reviews, 52(1), 113-144.
Zalups, R. K., and Ahmad, S. (2003). Molecular handling of cadmium in transporting epithelia. Toxicology and applied pharmacology, 186(3), 163-188.